Rodrigues2014-Vaccination models and optimal control strategies to dengue (BioModels MODEL2003190001)

As the development of a dengue vaccine is ongoing, we simulate an hypothetical vaccine as an extra protection to the population. In a first phase, the vaccination process is studied as a new compartment in the model, and different ways of distributing the vaccines investigated: pediatric and random mass vaccines, with distinct levels of efficacy and durability. In a second step, the vaccination is seen as a control variable in the epidemiological process. In both cases, epidemic and endemic scenarios are included in order to analyze distinct outbreak realities

Model is encoded by Ruby and submitted to BioModels by Ahmad Zyoud.
Publication: Vaccination models and optimal control strategies to dengue. | Rodrigues HS, Monteiro MT, Torres DF | Mathematical biosciences , 1/ 2014 , Volume 247 , pages: 1-12 , PubMed ID: 24513243 | CIDMA — Center for Research and Development in Mathematics and Applications, University of Aveiro, Campus Universitário de Santiago, 3810-193 Aveiro, Portugal b ALGORITMI Research Centre, University of Minho, Campus de Azurém, 4800-058 Guimarães, Portugal School of Business Studies, Viana do Castelo Polytechnic Institute, Avenida Miguel Dantas, 4930-678 Valença, Portugal Department of Production and Systems, University of Minho, Campus de Gualtar, 4710-057 Braga, Portugal Department of Mathematics, University of Aveiro, Campus Universitário de Santiago, 3810-193 Aveiro, Portugal | As the development of a dengue vaccine is ongoing, we simulate an hypothetical vaccine as an extra protection to the population. In a first phase, the vaccination process is studied as a new compartment in the model, and different ways of distributing the vaccines investigated: pediatric and random mass vaccines, with distinct levels of efficacy and durability. In a second step, the vaccination is seen as a control variable in the epidemiological process. In both cases, epidemic and endemic scenarios are included in order to analyze distinct outbreak realities.

Format: SBML (L2V4)

Annotations: isDescribedBy (1 statement); PubMed 24513243; hasTaxon (1 statement); Taxonomy Homo sapiens; hasProperty (3 statements); Mathematical Modelling Ontology Ordinary differential equation model; NCIt Dengue Fever; NCIt Vaccine